EC 2.4.1.41: polypeptide N-acetylgalactosaminyltransferase (BRENDA) (part 3 of 8)
Reaction: UDP-N-acetyl-alpha-D-galactosamine + polypeptide = UDP + N-acetyl-alpha-D-galactosaminyl-polypeptide

Ten Hagen, K.G.; Tran, D.T. A UDP-GalNAc:polypeptide N-acetylgalactosaminyltransferase is essential for viability in Drosophila melanogaster (2002), J. Biol. Chem., 277, 22616-22622.
Organisms: Drosophila melanogaster
Protein: Pgant35A (Q8MVS5)
Natural substrates and products: involved in development, necessary for viability
Substrates and products: 519-amino acid putative catalytic region; UDP-N-acetyl-alpha-D-galactosamine + EA2 peptide -> ?; UDP-N-acetyl-D-galactosamine + GalNAc-glycosylated peptide -> UDP + N-acetyl-D-galactosaminyl-GalNAc-glucosylated peptide (acceptor: MUC5AC-13 glycopeptide); UDP-N-acetyl-D-galactosamine + polypeptide -> UDP + N-acetyl-D-galactosaminyl-polypeptide (acceptors: substantial activity only with EA2 peptide, less active with IgAh peptide); UDP-N-acetyl-D-galactosamine + polypeptide -> UDP + N-acetyl-D-galactosaminyl-polypeptide (transfer of GalNAc to a serine or threonine residue on the acceptor protein)
KM: 0.02 mM for UDP-GalNAc; 0.595 mM for EA2 peptide
Localisation: membrane (type II membrane protein containing a 23-amino acid transmembrane domain and an 8-amino acid cytoplasmic tail)
Source tissue: embryo (cloning of the pgant35A gene from embryonic cDNA library); expression of enzyme throughout embryonic, larval and pupal stages, in adult males and females, expression increases during larval development and continues through pupal and adult stages
Variants: L195stop (3775 mutant, more than half of the putative catalytic region is eliminated, early pupal lethality); Q89stop (HG8 mutant, truncated protein within the putative stem region, early pupal lethality); R227W (SF32 mutant with dramatically reduced activity, early pupal lethality)
Subunits: x * 78000, recombinant wild type and SF32 mutant enzyme, SDS-PAGE
Molecular weight: 78000 Da (x * 78000, recombinant wild type and SF32 mutant enzyme, SDS-PAGE)
Temperature optimum: 37 °C (assay at)
Cloning: cloning, sequencing and expression of wild type and SF32 mutant recombinant pgant35A gene in COS7 cells
Purification: recombinant enzyme, expressed in COS7 cells

Hennebicq, S.; Tetaert, D.; Soudan, B.; Briand, G.; Richet, C.; Demeyer, D.; Gagnon, J.; Petillot, Y.; Degand, P. Polypeptide:N-acetylgalactosaminyltransferase activities towards the mucin MUC5AC peptide motif using microsomal preparations of normal and tumoral digestive mucosa (1998), Biochimie, 80, 69-73.
Organisms: Homo sapiens
Substrates and products: UDP-N-acetyl-D-galactosamine + apomucin -> UDP + N-acetyl-D-galactosaminyl-apomucin (acceptor: apomucin motif encoded by the MUC5AC gene); UDP-N-acetyl-D-galactosamine + polypeptide -> UDP + N-acetyl-D-galactosaminyl-polypeptide (acceptor: human MUC5AC peptide Thr-Thr-Ser-Ala-Pro-Thr-Thr-Ser)
Specific activity: 0.0025 µmol/min/mg (tumoral colon enzyme, MUC5AC peptide); 0.0031 µmol/min/mg (normal stomach enzyme, MUC5AC peptide); 0.0044 µmol/min/mg (tumoral stomach and normal colon enzyme, MUC5AC peptide)
Localisation: microsome
Source tissue: colonic cancer cell (ascending right part, low enzyme expression, decreased activity compared to normal colon, mono-glycosylates MUC5AC peptide); colonic mucosa (ascending right part, high enzyme expression, 2fold higher activity than in stomach); gastric cancer cell (high enzyme expression in tumoral gastric tissue displaying intestinal metaplasia, increased activity compared to normal stomach, di-glycosylates MUC5AC peptide); gastric mucosa (stomach fundus, 2fold lower activity than in colon, mono-glycosylates MUC5AC peptide); existence of more than one form of GalNAc-Ts which are expressed differentially in the gastrointestinal tract
Temperature optimum: 37 °C (assay at)
Application: medicine (cancer cells compared to normal cells exhibit altered glycosyltransferase activities, enzyme is a new tool for the investigation of motif peptide O-glycosylation alterations in pathological situations)

Takeuchi, H.; Kato, K.; Hassan, H.; Clausen, H.; Irimura, T. O-GalNAc incorporation into a cluster acceptor site of three consecutive threonines. Distinct specificity of GalNAc-transferase isoforms (2002), Eur. J. Biochem., 269, 6173-6183.
Organisms: Homo sapiens
Protein: pp-GalNAc-T1, -T2, -T3 and -T4
Natural substrates and products: UDP-N-acetyl-D-galactosamine + polypeptide -> UDP + N-acetyl-D-galactosaminyl-polypeptide (initiation of mucin-type O-glycosylation by a family of polypeptide GalNAc-transferases, of which each has a unique function)
Substrates and products: multiple enzyme isoforms; UDP-N-acetyl-D-galactosamine + GalNAc-glycosylated peptide -> UDP + N-acetyl-D-galactosaminyl-GalNAc-glucosylated peptide (acceptors: partially glycosylated versions of a peptide derived from mucin2, pp-GalNAc-T1, -T2, -T3 and -T4 exhibit distinct specificities toward glycopeptides, pathway of incorporation of the second and third GalNAc, isoenzymes may recognize directly GalNAc residues in the vicinity); UDP-N-acetyl-D-galactosamine + polypeptide -> UDP + N-acetyl-D-galactosaminyl-polypeptide (acceptor: mucin2 derived fluorescein-conjugated peptide Pro-Thr-Thr-Thr-Pro-Leu-Lys, preferential sites of O-glycosylation by pp-GalNAc-T1, -T2, -T3 and -T4, of which each has a unique specificity); UDP-N-acetyl-D-galactosamine + polypeptide -> UDP + N-acetyl-D-galactosaminyl-polypeptide (transfer of GalNAc to a serine or threonine residue on the acceptor protein)
Temperature optimum: 37 °C (assay at)
Cloning: expression of GalNAc-T1, -T2 and -T3 as soluble proteins in insect Sf9 cells; expression of secreted GalNAc-T4 in CHO cells

Wojczyk, B.S.; Stwora-Wojczyk, M.M.; Hagen, F.K.; Striepen, B.; Hang, H.C.; Bertozzi, C.R.; Roos, D.S.; Spitalnik, S.L. cDNA cloning and expression of UDP-N-acetyl-D-galactosamine:polypeptide N-acetylgalactosaminyltransferase T1 from Toxoplasma gondii (2003), Mol. Biochem. Parasitol., 131, 93-107.
Organisms: Toxoplasma gondii
Protein: Q8MM26
Substrates and products: UDP-N-acetyl-D-galactosamine + polypeptide -> UDP + N-acetyl-D-galactosaminyl-polypeptide
Localisation: cytosol (contains a 680-amino acid C-terminal lumenal domain, and a 49-amino acid N-terminal cytoplasmic domain); membrane (type II membrane protein, 22-amino acid transmembrane sequence)
Cloning: stable functional expression in Drosophila melanogaster S2 cells
Purification: recombinant from Drosophila melanogaster S2 cells

Katao, K.; Takeuchi, H.; Miyahara, N.; Kanoh, A.; Hassan, H.; Clausen, H.; Irimura, T. Distinct orders of GalNAc incorporation into a peptide with consecutive threonines (2001), Biochem. Biophys. Res. Commun., 287, 110-115.
Organisms: Homo sapiens
Protein: isozyme T1-T4
Substrates and products: UDP-galactose + PTTTPITTTTK -> UDP + galactosyl-PTTTPITTTTK (Muc2 peptide, investigation of preferences for distinct threonine residues in the peptide sequences of isozyme T1 to T4); UDP-galactose + PTTTPITTTTK -> UDP + galactosyl-PTTTPITTTTK (linked to FITC); UDP-N-acetyl-D-galactosamine + polypeptide -> UDP + N-acetyl-D-galactosaminyl-polypeptide

Iida, S.I.; Takeuchi, H.; Kato, K.; Yamamoto, K.; Irimura, T. Order and maximum incorporation of N-acetyl-D-galactosamine into threonine residues of MUC2 core peptide with microsome fraction of human-colon-carcinoma LS174T cells (2000), Biochem. J., 347, 535-542.
Organisms: Homo sapiens
Substrates and products: UDP-galactose + Muc2 peptide -> UDP + galactosyl-Muc2 peptide (peptides derived of Muc2 mucin); UDP-galactose + Muc2 peptide -> UDP + galactosyl-Muc2 peptide (investigation of preferences for distinct threonine residues in the peptide sequences); UDP-N-acetyl-D-galactosamine + polypeptide -> UDP + N-acetyl-D-galactosaminyl-polypeptide
Localisation: microsome
Source tissue: LS174T cell (colon carcinoma cell line)

Hagen, F.K.; Nehrke, K. cDNA cloning and expression of a family of UDP-N-acetyl-D-galactosamine:polypeptide N-acetylgalactosaminyltransferase sequence homologs from Caenorhabditis elegans (1998), J. Biol. Chem., 273, 8268-8277.
Organisms: Caenorhabditis elegans
Protein: several isozymes
Natural substrates and products: UDP-N-acetyl-D-galactosamine + polypeptide -> UDP + N-acetyl-D-galactosaminyl-polypeptide
Cloning: cloning and sequenceing of cDNAs encoding several isozymes, DNA sequence analysis

Wragg, S.; Hagen, F.K.; Tabak, L.A. Identification of essential histidine residues in UDP-N-acetyl-D-galactosamine:polypeptide N-acetylgalactosaminyltransferase-T1 (1997), Biochem. J., 328, 193-197.
Organisms: Bos taurus
Natural substrates and products: UDP-N-acetyl-D-galactosamine + polypeptide; comment, then products: initial step of mucin-type O-glycosylation UDP + N-acetyl-D-galactosaminyl-polypeptide
Substrates and products: UDP-N-acetyl-D-galactosamine + polypeptide -> UDP + N-acetyl-D-galactosaminyl-polypeptide; UDP-N-acetyl-D-galactosamine + polypeptide initial step of mucin-type O-glycosylation; products: UDP + N-acetyl-D-galactosaminyl-polypeptide
Inhibitors (-): diethyldicarbonate binds to His; hydroxylamine partiallly protects, UDP-GalNAc protects
Post-translational modification: glycoprotein residues Asn-95 and Asn-552 of the recombinant enzyme are occupied by N-linked sugars in Cos7 cells
Variants: H125A 1% of the wild-type activity; H211A no detectable activity; H341A 6% of the wild-type activity; H344A no detectable activity
Cloning: expression of wild-type and mutants in COS7 cells
Organism: isozyme T1

Hagen, F.K.; Ten Hagen, K.G.; Beres, T.M.; Balys, M.M.; Van Wuyckhuyse, B.C.; Tabak, L.A. cDNA cloning and expression of a novel UDP-N-acetyl-D-galactosamine:polypeptide N-acetylgalactosaminyltransferase (1997), J. Biol. Chem., 272, 13843-13848.
Organisms: Mus musculus
Protein: isoenzymes ppGaNTase-T4 and -T1
Substrates and products: UDP-N-acetyl-D-galactosamine + polypeptide -> UDP + N-acetyl-D-galactosaminyl-polypeptide
Source tissue: brain (low level of isozyme T4); colon (isozyme T4); embryo (isozyme T4); heart (low level of isozyme T4); kidney (low level of isozyme T4); liver (low level of isozyme T4); lung (isozyme T4); ovary (low level of isozyme T4); small intestine (isozyme T4); spleen (low level, ppGaNTase-T4); stomach (isozyme T4); sublingual gland (isozyme T4); uterine cervix (isozyme T4); uterus (isozyme T4)
Cloning: ppGaNTase-T4 from spleen cDNA library, transient expression in COS7 cellsas secreted soluble and functional enzyme
Names used: ppGaNTase-T4

Wragg, S.; Hagen, F.K.; Tabak, L.A. Kinetic analysis of a recombinant UDP-N-acetyl-D-galactosamine:polypeptide N-acetylgalactosaminyltransferase (1995), J. Biol. Chem., 270, 16947-16954.
Organisms: Bos taurus
Reaction and mechanism: UDP-N-acetyl-alpha-D-galactosamine + [protein]-L-serine = UDP + [protein]-3-O-(N-acetyl-alpha-D-galactosaminyl)-L-serine (mechanism)
Substrates and products: UDP-N-acetyl-D-galactosamine + AcTPPP -> UDP + N-acetyl-D-galactosaminyl-AcTPPP; UDP-N-acetyl-D-galactosamine + PHMAQVTVGPGL -> UDP + N-acetyl-D-galactosaminyl-PHMAQVTVGPGL; UDP-N-acetyl-D-galactosamine + polypeptide -> UDP + N-acetyl-D-galactosaminyl-polypeptide; UDP-N-acetyl-D-galactosamine + PPDAATAAPLR -> UDP + N-acetyl-D-galactosaminyl-PPDAATAAPLR (i.e. EPO-T peptide)
Inhibitors (-): UDP (competitive)
Cloning: expression in COS7 cells as soluble His-tagged protein, secretion to the medium
Purification: recombinant soluble His-tagged enzyme from Cos-7 cells, purification from the medium

Roth, J.; Wang, Y.; Eckhardt, A.E.; Hill, R.L. Subcellular localization of the UDP-N-acetyl-D-galactosamine:polypeptide N-acetylgalactosaminyltransferase-mediated O-glycosylation reaction in the submaxillary gland (1994), Proc. Natl. Acad. Sci. USA, 91, 8935-8939.
Organisms: Bos taurus, Sus scrofa
Natural substrates and products: UDP-N-acetyl-D-galactosamine + polypeptide -> UDP + N-acetyl-D-galactosaminyl-polypeptide (catalyzes the first step in biosynthesis of O-linked oligosaccharides in many glycoproteins) [Sus scrofa, Bos taurus]
Substrates and products: UDP-N-acetyl-D-galactosamine + polypeptide -> UDP + N-acetyl-D-galactosaminyl-polypeptide [Sus scrofa, Bos taurus]
Localisation: Golgi apparatus (cis-Golgi apparatus and smooth-membraned vesicular structures in close topological relation with it) [Sus scrofa, Bos taurus]; not in rough endoplasmic reticulum, its translational elements, smooth-membraned structures related to it and the trans Golgi apparatus, mucn droplets and the plasma membrane [Sus scrofa, Bos taurus]
Source tissue: submaxillary gland [Sus scrofa, Bos taurus]

Nishimaori, I.; Fontenot, J.D.; Hollingsworth, M.A. N-Acetylgalactosamine glycosylation of MUC1 tandem repeat peptides by pancreatic tumor cell extracts (1994), Cancer Res., 54, 3738-3744.
Organisms: Homo sapiens
Substrates and products: UDP-galactose + Muc1 peptide -> UDP + galactosyl-Muc1 peptide (synthetic substrate); UDP-galactose + Muc1 peptide -> UDP + galactosyl-Muc1 peptide (2 of 3 threonine residues on the Muc1 tandem repeat peptides, none of the serine residues, maximum is 2 Mol of GalNAc linked to each 20-residue repeat unit); UDP-N-acetyl-D-galactosamine + polypeptide -> UDP + N-acetyl-D-galactosaminyl-polypeptide (acceptor specificity)
Source tissue: breast cancer cell line; pancreatic adenocarcinoma cell line

Marcos, N.T.; Cruz, A.; Silva, F.; Almeida, R.; David, L.; Mandel, U.; Clausen, H.; von Mensdorff-Pouilly, S.; Reis, C.A. Polypeptide GalNAc-transferases, ST6GalNAc-transferase I, and ST3Gal-transferase I expression in gastric carcinoma cell lines (2003), J. Histochem. Cytochem., 51, 761-771.
Organisms: Homo sapiens
Source tissue: gastric cancer cell line (human diffuse gastric carcinoma cell line GP202, enzyme form GalNAc-T1); gastric cancer cell line (human diffuse gastric carcinoma cell line GP202, enzyme form GalNAc-T2); gastric cancer cell line (human diffuse gastric carcinoma cell line GP202, enzyme form GalNAc-T3); gastric cancer cell line (human diffuse gastric carcinoma cell line GP220, enzyme form GalNAc-T1); gastric cancer cell line (human diffuse gastric carcinoma cell line GP220, enzyme form GalNAc-T2); gastric cancer cell line (human diffuse gastric carcinoma cell line GP220, enzyme form GalNAc-T3); gastric cancer cell line (human diffuse gastric carcinoma cell line GP220, enzyme form GalNAc-T4); HT-29 cell (enzyme form GalNAc-T1); HT-29 cell (enzyme form GalNAc-T2); HT-29 cell (enzyme form GalNAc-T3); HT-29 cell (low activity, enzyme form GalNAc-T4); HT-29 cell (low activity, enzyme form GalNAc-T6); K-562 cell (enzyme form GalNAc-T1); K-562 cell (enzyme form GalNAc-T3); K-562 cell (human trophoblast, enzyme form GalNAc-T1); K-562 cell (low activity, enzyme form GalNAc-T11); K-562 cell (low activity, enzyme form GalNAc-T4); KATO-III cell (enzyme form GalNAc-T11); KATO-III cell (enzyme form GalNAc-T3); KATO-III cell (enzyme form GalNAc-T4); KATO-III cell (enzyme form GalNAc-T6); KATO-III cell (human stomach cancer, enzyme form GalNAc-T1); KATO-III cell (human stomach cancer, enzyme form GalNAc-T2); MKN-45 cell (enzyme form GalNAc-T3); MKN-45 cell (human colon epithelial carcinoma, enzyme form GalNAc-T1); MKN-45 cell (human colon epithelial carcinoma, enzyme form GalNAc-T2); MKN-45 cell (low activity, enzyme form GalNAc-T11); MKN-45 cell (low activity, enzyme form GalNAc-T4); no activity of GalNAc-T4 in GP202 cells; no activity of GalNAc-T6 in GP202 cells and GP220 cells; no activity of GalNAc-T6 in MKN45 cells, GP202 cells, GP220 cells, and K562
Names used: GalNAc-T1; GalNAc-T11; GalNAc-T2; GalNAc-T3; GalNAc-T4; GalNAc-T6

Stwora-Wojczyk, M.M.; Dzierszinski, F.; Roos, D.S.; Spitalnik, S.L.; Wojczyk, B.S. Functional characterization of a novel Toxoplasma gondii glycosyltransferase: UDP-N-acetyl-D-galactosamine:polypeptide N-acetylgalactosaminyltransferase-T3 (2004), Arch. Biochem. Biophys., 426, 231-240.
Organisms: Mus musculus, Rattus norvegicus, Toxoplasma gondii
Protein: Q6YBY0 [Toxoplasma gondii]
Substrates and products: UDP-N-acetyl-D-galactosamine + GTTPSPVPTTS-(O-GalNAc)T-SAP -> UDP + ? [Rattus norvegicus, Toxoplasma gondii]; UDP-N-acetyl-D-galactosamine + GTTPSPVPTTS-(O-GalNAc)T-SAP -> UDP + ? (23% of the activity with P-(O-GalNAc)T-TDSTTPAPTTK) [Mus musculus]; UDP-N-acetyl-D-galactosamine + GTTPSPVPTTSTTSAP -> UDP + ? (0.3% of the activity with GTTPSPVPTTS-(O-GalNAc)T-TSAP) [Toxoplasma gondii]; UDP-N-acetyl-D-galactosamine + GTTPSPVPTTSTTSAP -> UDP + ? (73% of the activity with P-(O-GalNAc)T-TDSTTPAPTTK) [Mus musculus]; UDP-N-acetyl-D-galactosamine + P-(O-GalNAc)T-TDSTTPAPTTK -> UDP + ? [Mus musculus]; UDP-N-acetyl-D-galactosamine + P-(O-GalNAc)T-TDSTTPAPTTK -> UDP + ? (0.3% of the activity with GTTPSPVPTTS-(O-GalNAc)T-TSAP) [Toxoplasma gondii]; UDP-N-acetyl-D-galactosamine + PTTDS-(O-GalNAc)T-TPAPTTK -> UDP + ? (38.7% of the activity with GTTPSPVPTTS-(O-GalNAc)T-TSAP) [Rattus norvegicus]; UDP-N-acetyl-D-galactosamine + PTTDS-(O-GalNAc)T-TPAPTTK -> UDP + ? (4.5% of the activity with P-(O-GalNAc)T-TDSTTPAPTTK) [Mus musculus]; UDP-N-acetyl-D-galactosamine + PTTDS-(O-GalNAc)T-TPAPTTK -> UDP + ? (59.6% of the activity with GTTPSPVPTTS-(O-GalNAc)T-TSAP) [Toxoplasma gondii]; UDP-N-acetyl-D-galactosamine + PTTDSTTPAPTTK -> UDP + ? (0.3% of the activity with GTTPSPVPTTS-(O-GalNAc)T-TSAP) [Toxoplasma gondii]; UDP-N-acetyl-D-galactosamine + PTTDSTTPAPTTK -> UDP + ? (74% of the activity with P-(O-GalNAc)T-TDSTTPAPTTK) [Mus musculus]; UDP-N-acetyl-D-galactosamine + VESDRSTTTTQAP -> UDP + ? (0.3% of the activity with GTTPSPVPTTS-(O-GalNAc)T-TSAP) [Toxoplasma gondii]; UDP-N-acetyl-D-galactosamine + VESDRSTTTTQAP -> UDP + ? (34% of the activity with P-(O-GalNAc)T-TDSTTPAPTTK) [Mus musculus]
KM: 0.0141 mM for UDP-N-acetyl-D-galactosamine (pH 7.0, 37°C) [Rattus norvegicus]; 0.0209 mM for GTTPSPVPTTS-(O-GalNAc)T-SAP (pH 7.0, 37°C) [Rattus norvegicus]; 0.0259 mM for GTTPSPVPTTSTTSAP (pH 7.0, 37°C) [Mus musculus]; 0.044 mM for UDP-N-acetyl-D-galactosamine (pH 7.0, 37°C) [Toxoplasma gondii]; 0.0721 mM for GTTPSPVPTTS-(O-GalNAc)T-SAP (pH 7.0, 37°C) [Toxoplasma gondii]; 0.0788 mM for UDP-N-acetyl-D-galactosamine (pH 7.0, 37°C) [Mus musculus]; 0.1058 mM for PTTDS-(O-GalNAc)T-TPAPTTK (pH 7.0, 37°C) [Rattus norvegicus]; 0.182 mM for PTTDS-(O-GalNAc)T-TPAPTTK (pH 7.0, 37°C) [Toxoplasma gondii]; 0.198 mM for PTTDS-(O-GalNAc)T-TPAPTTK (pH 7.0, 37°C) [Mus musculus]
Cloning: stable transfected into Drosophila melanogaster S2 cells [Toxoplasma gondii]
Purification: recombinant enzyme [Toxoplasma gondii]
Names used: ppGalNAc-T1 [Mus musculus]; ppGalNAc-T10 [Rattus norvegicus]; ppGalNAc-T3 [Toxoplasma gondii]; UDP-N-acetyl-D-galactosamine:polypeptide N-acetylgalactosaminyltransferase-T1 [Mus musculus]; UDP-N-acetyl-D-galactosamine:polypeptide N-acetylgalactosaminyltransferase-T10 [Rattus norvegicus]; UDP-N-acetyl-D-galactosamine:polypeptide N-acetylgalactosaminyltransferase-T3 [Toxoplasma gondii]

Zara, J.; Hagen, F.K.; Ten Hagen, K.G.; van Wuyckhuyse, B.C.; Tabak, L.A. Cloning and expression of mouse UDP-GalNAc:polypeptide N-acetylgalactosaminyltransferase-T3 (1996), Biochem. Biophys. Res. Commun., 228, 38-44.
Organisms: Mus musculus
Protein: Galnt3 (P70419)
Source tissue: sublingual gland; testis; uterus
Names used: ppGaNTase-T3; UDP-GalNAc:polypeptide N-acetylgalactosaminyltransferase-T3

Freire, T.; Fernandez, C.; Chalar, C.; Maizels, R.M.; Alzari, P.; Osinaga, E.; Robello, C. Characterization of a UDP-N-acetyl-D-galactosamine:polypeptide N-acetylgalactosaminyltransferase with an unusual lectin domain from the platyhelminth parasite Echinococcus granulosus (2004), Biochem. J., 382, 501-510.
Organisms: Echinococcus granulosus
Natural substrates and products: UDP-N-acetyl-D-galactosamine + polypeptide -> UDP + N-acetyl-D-galactosaminyl-polypeptide (can participate in the biosynthesis of O-glycosylated parasite proteins exposed at the interface between Echinococcus granulosus and its hosts)
Substrates and products: UDP-N-acetyl-D-galactosamine + deglycosylated ovine submaxillary mucin -> UDP + ?; UDP-N-acetyl-D-galactosamine + polypeptide -> UDP + N-acetyl-D-galactosaminyl-polypeptide (transfers GalNAc to a broad range of substrate peptides, derived from human mucins and O-glycosylated parasite proteins, including acceptors containing only serine or only threonine residues)
Metals and ions: Ca2+ (10 mM, 5.4fold activation); Co2+ (10 mM, 5.9fold activation); Cu2+ (10 mM, 11.4fold activation, recombinant protein lacking the trans-membrane domain shows maximal activity in presence of Cu2+); Mg2+ (10 mM, 6.4fold activation); Mn2+ (10 mM, 7fold activation); Ni2+ (10 mM, 6.1fold activation); Zn2+ (10 mM, 5.7fold activation)
Source tissue: cyst (hydatid cyst wall); larva (subtegumental region of larval worms)
pH optimum: 7 (recombinant protein lacking the trans-membrane domain)
pH range: 6-8 (about 60% of maximal activity at pH 6.0 and at pH 8.0)
Temperature optimum: 28 °C (recombinant protein lacking the trans-membrane domain)
Temperature range: 20-37 °C (20°C: 49% of maximal activity, 37°C: 48% of maximal activity)
Cloning: expression in COS-7 cells
Names used: Eg-ppGalNAc-T1; ppGalNAc-T

Nakamura, N.; Katano, K.; Toba, S.; Kurosaka, A. Characterization of a novel polypeptide N-acetylgalactosaminyltransferase (dGalNAc-T3) from Drosophila (2004), Biol. Pharm. Bull., 27, 1509-1514.
Organisms: Drosophila sp. (in: flies)
Substrates and products: UDP-N-acetyl-D-galactosamine + AWIPTPPPIPG -> UDP + ?; UDP-N-acetyl-D-galactosamine + GTTPSPVPTTG -> UDP + ?; UDP-N-acetyl-D-galactosamine + ITTTTTPLPTG -> UDP + ?; UDP-N-acetyl-D-galactosamine + LPPVTTTPAPG -> UDP + ?; UDP-N-acetyl-D-galactosamine + MPTAGTPPPIG -> UDP + ?; UDP-N-acetyl-D-galactosamine + PADVTTAAPGG -> UDP + ?; UDP-N-acetyl-D-galactosamine + PGGDSSSYQPG -> UDP + ?; UDP-N-acetyl-D-galactosamine + PITTTTTVTPG -> UDP + ?; UDP-N-acetyl-D-galactosamine + polypeptide -> UDP + N-acetyl-D-galactosaminyl-polypeptide (glycosylates peptides containing a sequence of XTPXP or TTAAP most efficiently); UDP-N-acetyl-D-galactosamine + PPAHGVTSAPG -> UDP + ?; UDP-N-acetyl-D-galactosamine + PPETTAAPPTG -> UDP + ?; UDP-N-acetyl-D-galactosamine + PPVVPFTPLPG -> UDP + ?; UDP-N-acetyl-D-galactosamine + PSPPITTTTTG -> UDP + ?; UDP-N-acetyl-D-galactosamine + PTTTPSPPITG -> UDP + ?; UDP-N-acetyl-D-galactosamine + SATTPAPPSSG -> UDP + ? (preferred substrate); UDP-N-acetyl-D-galactosamine + SDAESSGPVPG -> UDP + ?; UDP-N-acetyl-D-galactosamine + SEVTTTLVPAG -> UDP + ?; UDP-N-acetyl-D-galactosamine + TSAPGTTPSPG -> UDP + ?; UDP-N-acetyl-D-galactosamine + TTAAPPTPSAG -> UDP + ?; UDP-N-acetyl-D-galactosamine + TTPLPTTTPSG -> UDP + ?; UDP-N-acetyl-D-galactosamine + TTSTTSAPGTG -> UDP + ?; UDP-N-acetyl-D-galactosamine + TTTTTTPKPTG -> UDP + ?; UDP-N-acetyl-D-galactosamine + TTTVTPTPTPG -> UDP + ?
Metals and ions: Co2+ (enhances activity with 60% of the activation observed with Mn2+); Mn2+ (most efficiently enhances activity among divalent cations tested); Ni2+ (enhances activity with 20% of the activation observed with Mn2+)
Inhibitors (-): p-chloromercuriphenylsulfonic acid (irreversible)
Ki: 0.05 mM for p-chloromercuriphenylsulfonic acid (pH 7.2, 25°C)
KM: 0.0107 mM for UDP-N-acetyl-D-galactosamine (pH 7.2, 25°C)
Source tissue: larva
pH optimum: 7.5-8.5
pH range: 6.7-8.7 (pH 6.7: about 30% of maximal activity, pH 8.7: about 40% of maximal activity)
Temperature optimum: 29-33 °C
Temperature range: 17-37 °C (17°C: about 40% of maximal activity, 37°C: about 65% of maximal activity)
Cloning: expression in COS7 cells
Purification: recombinant enzyme
Names used: dGalNAc-T3

Nakamura, N.; Toba, S.; Hirai, M.; Morishita, S.; Mikami, T.; Konishi, M.; Itoh, N.; Kurosaka, A. Cloning and expression of a brain-specific putative UDP-GalNAc:polypeptide N-acetylgalactosaminyltransferase gene (2005), Biol. Pharm. Bull., 28, 429-433.
Organisms: Homo sapiens, Rattus norvegicus
Protein: GALNT9 (Q9HCQ5) [Homo sapiens]
Natural substrates and products: UDP-N-acetyl-D-galactosamine + polypeptide -> UDP + N-acetyl-D-galactosaminyl-polypeptide (the enzyme is involved in the normal development of the brain through O-glycosylation of proteins in the neurons) [Rattus norvegicus, Homo sapiens]
Source tissue: brain [Rattus norvegicus]; brain (high levels of expression in cerebellum, hippocampus, thalamus, and cerebral cortex. Expression is associated with neurons, but not with glial cells) [Homo sapiens]; cerebellum [Homo sapiens]; cerebral cortex [Homo sapiens]; diencephalon [Rattus norvegicus]; ganglion (dorsal root) [Rattus norvegicus]; hippocampus [Homo sapiens]; nervous system [Rattus norvegicus]; neuron [Homo sapiens]; primordium (cerebellar) [Rattus norvegicus]; thalamus [Homo sapiens]
Cloning: recombinant human pt-GalNAc-T, which is expressed in insect cells, does not glycosylate several peptides derived from mammalian mucins [Homo sapiens]
Names used: UDP-GalNAc:polypeptide N-acetylgalactosaminyltransferase [Homo sapiens]; UDP-GalNAc:polypeptide N-acetylgalactosaminyltransferase 9 [Rattus norvegicus]

Guo, J.M.; Zhang, Y.; Cheng, L.; Iwasaki, H.; Wang, H.; Kubota, T.; Tachibana, K.; Narimatsu, H. Molecular cloning; characterization of a novel member of the UDP-GalNAc polypeptide N-acetylgalactosaminyltransferase family,ppGalNAc-T12 (2002), FEBS Lett., 26297, 1-8.
Organisms: Homo sapiens
Protein: GALNT12 (Q8IXK2)
Source tissue: small intestine; stomach
Names used: ppGalNAc-T12; ppGaNTase-T12

Cheng, L.; Tachibana, K.; Iwasaki, H.; Kameyama, A.; Zhang, Y.; Kubota, T.; Hiruma, T.; Kudo, T.; Guo, J.M.; Narimatsu, H. Characterization of a novel human UDP-GalNAc transferase, pp-GalNAc-T15 (2004), FEBS Lett., 566, 17-24.
Organisms: Homo sapiens
Protein: GALNT2 (Q10471), GALNTL5 (Q7Z4T8) (GALNT2 (Q10471): enzyme form pp-GalNAc-T2; GALNTL5 (Q7Z4T8): enzyme form pp-GalNAc-T15)
Substrates and products: UDP-N-acetyl-D-galactosamine + AHGVVTSAPDTR -> UDP + ? (i.e. Muc1, 3% of the activity with Muc5AC as substrate, enzyme form pp-GalNAc-T2); UDP-N-acetyl-D-galactosamine + AHGVVTSAPDTR -> UDP + ? (i.e. Muc1a, enzyme form pp-GalNAc-T15); UDP-N-acetyl-D-galactosamine + ANTPSFPTATSPAPPI -> UDP + ? (i.e. Muc13, about 25% of the activity with Muc5AC as substrate, enzyme form pp-GalNAc-T2); UDP-N-acetyl-D-galactosamine + ANTPSFPTATSPAPPI -> UDP + ? (i.e. Muc13, about 50% of the activity with Muc1a, enzyme form pp-GalNAc-T15); UDP-N-acetyl-D-galactosamine + GTTPSPVPTTSTTSAk -> UDP + ? (i.e. Muc5AC, about 55% of the activity with Muc1a, pp-GalNAc-T15 shows significantly less catalytic activity than pp-GalNAc-T2,T15 transferrs up to seven GalNAcs to the Muc5AC peptide, while T2 transferrs up to five GalNAcs, enzyme form pp-GalNAc-T15); UDP-N-acetyl-D-galactosamine + GTTPSPVPTTSTTSAk -> UDP + ? (i.e. Muc5AC, pp-GalNAc-T15 shows significantly less catalytic activity than pp-GalNAc-T2,T15 transferrs up to seven GalNAcs to the Muc5AC peptide, while T2 transferrs up to five GalNAcs); UDP-N-acetyl-D-galactosamine + PTTDSTTPAPTT -> UDP + ? (i.e. EA2, about 25% of the activity with Muc1a, enzyme form pp-GalNAc-T15); UDP-N-acetyl-D-galactosamine + PTTDSTTPAPTT -> UDP + ? (i.e. EA2, about 35% of the activity with Muc5AC as substrate, enzyme form pp-GalNAc-T2); UDP-N-acetyl-D-galactosamine + PTTTPITTTTTVTPTPTPTGTQT -> UDP + ? (i.e. Muc2, about 35% of the activity with Muc1a, enzyme form pp-GalNAc-T15); UDP-N-acetyl-D-galactosamine + PTTTPITTTTTVTPTPTPTGTQT -> UDP + ? (i.e. Muc2, about 95% of the activity with Muc5AC as substrate, enzyme form pp-GalNAc-T2)
KM: 0.016 mM for UDP-N-acetyl-D-galactosamine (pH 7.4, 37°C, enzyme form pp-GalNAc-T15); 0.081 mM for UDP-N-acetyl-D-galactosamine (pH 7.4, 37°C, enzyme form pp-GalNAc-T2); 0.45 mM for AHGVVTSAPDTR (pH 7.4, 37°C, enzyme form pp-GalNAc-T2); 0.91 mM for AHGVVTSAPDTR (pH 7.4, 37°C, enzyme form pp-GalNAc-T15)
Source tissue: brain (enzyme form pp-GalNAc-T15); cerebellum (enzyme form pp-GalNAc-T15); cerebral cortex (enzyme form pp-GalNAc-T15); colon (enzyme form pp-GalNAc-T15); kidney (enzyme form pp-GalNAc-T15); lung (enzyme form pp-GalNAc-T15); mammary gland (enzyme form pp-GalNAc-T15); pp-GalNAc-T15 transcript is ubiquitously expressed in human tissues, very low activity in bone marrow, leukocyte, heart, liver, testis, enzyme form pp-GalNAc-T15; ovary (enzyme form pp-GalNAc-T15); pancreas (enzyme form pp-GalNAc-T15); placenta (enzyme form pp-GalNAc-T15); skeletal muscle (enzyme form pp-GalNAc-T15); small intestine (enzyme form pp-GalNAc-T15); spleen (enzyme form pp-GalNAc-T15); stomach (enzyme form pp-GalNAc-T15); thymus (enzyme form pp-GalNAc-T15); thyroid gland (enzyme form pp-GalNAc-T15); uterus (enzyme form pp-GalNAc-T15)
Cloning: enzyme form pp-GalNAc-T15
Names used: pp-GalNAc-T15; pp-GalNAc-T2; UDP-GalNAc transferase

Yoshida, A.; Hara, T.; Ikenaga, H.; Takeuchi, M. Cloning and expression of a porcine UDP-GalNAc:polypeptide N-acetylgalactosaminyl transferase (1995), Glycoconj. J., 12, 824-828.
Organisms: Sus scrofa
Protein: GALNT1 (Q29121)
Names used: ppGaNTase-T1; UDP-GalNAc:polypeptide N-acetylgalactosaminyl transferase

Hagen, F.K.; Gregoire, C.A.; Tabak, L.A. Cloning and sequence homology of a rat UDP-GalNAc:polypeptide N-acetylgalactosaminyltransferase (1995), Glycoconj. J., 12, 901-909.
Organisms: Rattus norvegicus
Protein: Galnt1 (Q10473)
Source tissue: liver; skeletal muscle
Names used: ppGaNTase-T1; UDP-GalNAc:polypeptide N-acetylgalactosaminyltransferase

Stwora-Wojczyk, M.M.; Kissinger, J.C.; Spitalnik, S.L.; Wojczyk, B.S. O-glycosylation in Toxoplasma gondii: identification and analysis of a family of UDP-GalNAc:polypeptide N-acetylgalactosaminyltransferases (2004), Int. J. Parasitol., 34, 309-322.
Organisms: Toxoplasma gondii
Protein: Q6TBR3, Q6TBR4, Q6YBY0, Q6YK77
Names used: ppGalNAc-T2; ppGalNAc-T3; ppGalNAc-T4; ppGalNAc-T5; UDP-GalNAc:polypeptide N-acetylgalactosaminyltransferase

Homa, F.L.; Hollander, T.; Lehman, D.J.; Thomsen, D.R.; Elhammer, A.P. Isolation and expression of a cDNA clone encodinh a bovine UDP-GalNAc:polypeptide N-acetylgalactosaminyltransferase (1993), J. Biol. Chem., 268, 12609-12616.
Organisms: Bos taurus
Protein: GALNT1 (Q07537)
Names used: ppGaNTase-T1; UDP-GalNAc:polypeptide N-acetylgalactosaminyltransferase

Hagen, F.K.; vanWyckhuyse, B.; Tabak, L.A. Purification, cloning, and expression of a bovine UDP-GalNAc:polypeptide N-acetylgalactosaminyltransferase (1993), J. Biol. Chem., 268, 18960-18965.
Organisms: Bos taurus
Protein: GALNT1 (Q07537)
Names used: ppGaNTase-T1; UDP-GalNAc:polypeptide N-acetylgalactosaminyltransferase

White, T.; Bennett, E.P.; Takio, K.; Sorensen, T.; Bonding, N.; Clausen, H. Purification and cDNA cloning of a human UDP-N-acetyl-alpha-D-galactosamine:polypeptide N-acetylgalactosaminyltransferase (1995), J. Biol. Chem., 270, 24156-24165.
Organisms: Homo sapiens
Protein: GALNT2 (Q10471), GALNT1 (Q10472)
Substrates and products: UDP-N-acetyl-D-galactosamine + PRFQDSSSSKAPPPSLPSPSRL -> UDP + N-actetyl-D-galactosaminylated PRFQDSSSSKAPPPSLPSPSRL; UDP-N-acetyl-D-galactosamine + PTTTPISTTMVTPTPTPTC -> UDP + N-actetyl-D-galactosaminylated PTTTPISTTMVTPTPTPTC
Specific activity: 0.75 µmol/min/mg (purification step 5, Mono S (NaCl))
Localisation: cytoplasm
Source tissue: brain (Northern analysis of eight human tissues differ clearly from that of the bovine GalNAc-transferase); heart (Northern analysis of eight human tissues differ clearly from that of the bovine GalNAc-transferase); kidney (Northern analysis of eight human tissues differ clearly from that of the bovine GalNAc-transferase); liver (Northern analysis of eight human tissues differ clearly from that of the bovine GalNAc-transferase); lung (Northern analysis of eight human tissues differ clearly from that of the bovine GalNAc-transferase); MKN-45 cell (gastric cancer cell line, cDNA encoding the transferase is cloned and sequenced from a cDNA library of a human cancer cell line); pancreas (Northern analysis of eight human tissues differ clearly from that of the bovine GalNAc-transferase); placenta; placenta (Northern analysis of eight human tissues differ clearly from that of the bovine GalNAc-transferase); skeletal muscle (Northern analysis of eight human tissues differ clearly from that of the bovine GalNAc-transferase)
Molecular weight: 52000 Da (single band, SDS-PAGE. Polymerase chain reaction cloning and sequencing of the human version of the bovine transferase are presented, and 98% similarity at the amino acid level is found); 59210 Da (molecular mass of the deduced amino acid sequence of the soluble transferase is 59205 Da, which is slightly higher than the experimentally determined molecular weight but within the limits of accuracy of the SDS-PAGE and gel filtration systems used); 64700 Da (cDNA sequence has a 571-amino acid coding region indicating a protein of 64.7 kDa with a type II domain structure)
Cloning: PCR cloning of human version of GalNAc-T1, based on the reported sequence of bovine GalNAc-T1. Polymerase chain reaction cloning and sequencing of the human version of the bovine transferase are presented, and 98% similarity at the amino acid level is found; PCR construct is expressed in insect cells using a baculovirus vector. Expression of GalNAc-T2 in Sf9 cells
Purification: purified to apparent homogeneity using a synthetic acceptor peptide as affinity ligand
Application: drug development (further studies of the substrate specificity of these and potentially additional enzymes are required, but it may be anticipated that this understanding will be significant for insight into O-glycosylation processing and of practical use, for example, for designing appropriate mammalian expression systems for recombinant glycoproteins in drug use); drug development (further studies of the substrate specificity of these and potentially additional enzymes are required, but it may be anticipated that this understanding will be significant for our insight into O-glycosylation processing and of practical use, for example, for designing appropriate mammalian expression systems for recombinant glycoproteins in drug use)
Names used: GalNAc-T1 (data suggest that the purified human GalNAc-transferase is a novel member of a family of polypeptide GalNAc-transferases, and a nomenclature GalNAc-T1 and GalNAc-T2 is introduced to distinguish the members); GalNAc-T2 (data suggest that the purified human GalNAc-transferase is a novel member of a family of polypeptide GalNAc-transferases, and a nomenclature GalNAc-T1 and GalNAc-T2 is introduced to distinguish the members); GalNAc-transferase; UDP-N-acetyl-alpha-D-galactosamine:polypeptide N-acetylgalactosaminyltransferase